# 13(S)-HPOT <=> Etherolenic acid + H2O
KEGG reaction R07871

Equation:
13(S)-HPOT <=> Etherolenic acid + H2O

Compounds:
- H2O (C00001, H2O)
- 13(S)-HPOT (C04785, C18H30O4)
- Etherolenic acid (C16319, C18H28O3)

Substrate-product pairs:
- 13(S)-HPOT / Etherolenic acid (RC02450)
